A KEGG ortholog group

[Reactions catalysed]
- Cycloastragenol-3-O-beta-D-xyloside + UDP-glucose <=> Astragaloside III + UDP (R13807)

[Pathways]
- Biosynthesis of various plant secondary metabolites (map00999)

This ortholog is cycloastragenol 2'-O-glucosyltransferase.
KEGG ortholog K29323
Symbol: UGT7
EC: 2.4.1.-

[References]
- Duan Y et al. Functional characterization of a cycloartenol synthase and four glycosyltransferases in the biosynthesis of cycloastragenol-type astragalosides  from Astragalus membranaceus. Acta Pharm Sin B 13:271-283 (2023) doi:10.1016/j.apsb.2022.05.015
